# Estrogen sulfotransferase (SULT1E1, UniProt P49888)

Organism: Homo sapiens
EC: 2.8.2.4
Copies in the complex: 2

## Function
Sulfotransferase that utilizes 3'-phospho-5'-adenylyl sulfate (PAPS) as sulfonate donor to catalyze the sulfate conjugation of estradiol and estrone. May play a role in the regulation of estrogen receptor activity by metabolizing free estradiol. Maximally sulfates beta-estradiol and estrone at concentrations of 20 nM. Also sulfates dehydroepiandrosterone, pregnenolone, ethinylestradiol, equalenin, diethylstilbesterol and 1-naphthol, at significantly higher concentrations; however, cortisol, testosterone and dopamine are not sulfated.

## Reactions catalysed
Acetaminophen + Phosphoadenosine phosphosulfate => Paracetamol sulfate + Adenosine 3',5'-diphosphate